SLC6A12 (Homo sapiens): relations recorded in Recon X
Pathway Commons derived these pairs by rule from the database's reactions. Any PMIDs belong to those reactions, and may not test the pair.

SLC6A12 catalyses a step that follows the step catalysed by ALDH9A1 [PMID 8786138, 12719981]; ATP1A1 [PMID 2430951, 2477373, 2559024, 2838329, 7589472, 7945388 and 15 more]; ATP1A2 [PMID 2430951, 2477373, 2559024, 2838329, 7589472, 7945388 and 15 more]; ATP1A3 [PMID 2430951, 2477373, 2559024, 2838329, 7589472, 7945388 and 15 more]; ATP1A4 [PMID 2430951, 2477373, 2559024, 2838329, 7589472, 7945388 and 15 more]; ATP1B1 [PMID 2430951, 2477373, 2559024, 2838329, 7589472, 7945388 and 15 more]; ATP1B2 [PMID 2430951, 2477373, 2559024, 2838329, 7589472, 7945388 and 15 more]; ATP1B3 [PMID 2430951, 2477373, 2559024, 2838329, 7589472, 7945388 and 15 more]; ATP1B4 [PMID 8833915, 9159180, 10456317, 12719981]; CLTRN [PMID 12719981, 15632147, 18195088, 18400692, 19184091, 19657969]; GAD1 [PMID 1924293, 8088791, 12719981]; GAD2 [PMID 1924293, 8088791, 12719981]; RRM1 [PMID 1324004, 2206910, 12719981, 14722772, 15166008, 16956961 and 2 more]; RRM2 [PMID 1324004, 2206910, 12719981, 14722772, 15166008, 16956961 and 2 more]; RRM2B [PMID 1324004, 2206910, 12719981, 14722772, 15166008, 16956961 and 2 more]; SDHA [PMID 7646513, 10505788, 12719981]; SDHB [PMID 7646513, 10505788, 12719981]; SDHC [PMID 7646513, 10505788, 12719981]; SDHD [PMID 7646513, 10505788, 12719981]; SLC10A2 [PMID 6469982, 7592981, 8132774, 9109432, 12719981, 12851823 and 1 more]; SLC12A1 [PMID 7629105, 8640224, 10617769, 12657561, 12719981, 12739168]; SLC12A3 [PMID 8528245, 8670281, 8812482, 12719981, 12739168]; SLC13A1 [PMID 10811962, 11161786, 12719981]; SLC13A2 [PMID 8946005, 8967342, 12177002, 12445824, 12719981]; SLC13A3 [PMID 10099705, 10794676, 12719981].
SLC6A12 catalyses a step that follows the step catalysed by SLC13A4 [PMID 10535998, 12719981, 15607730]; SLC13A5 [PMID 8946005, 8967342, 12177002, 12445824, 12719981]; SLC17A1 [PMID 8815811, 12719981, 12750889, 12759754, 12811560]; SLC17A2 [PMID 8815811, 12719981, 12750889, 12759754, 12811560]; SLC17A3 [PMID 8815811, 12719981, 12750889, 12759754, 12811560]; SLC17A4 [PMID 8815811, 12719981, 12750889, 12759754, 12811560]; SLC1A1 [PMID 12719981, 14530974]; SLC1A2 [PMID 12719981, 14530974]; SLC1A4 [PMID 11824937, 12719981, 14502423, 14530974]; SLC1A5 [PMID 12719981, 14530974]; SLC1A6 [PMID 12719981, 14530974]; SLC1A7 [PMID 12719981, 14530974]; SLC20A1 [PMID 8815811, 12719981, 12750889, 12759754, 12811560]; SLC22A5 [PMID 10747860, 10891391, 10930503, 11133652, 11325958, 12719981 and 1 more]; SLC23A1 [PMID 10471399, 10556483, 10556521, 10631088, 11396616, 12719981 and 3 more]; SLC24A2 [PMID 9478004, 10484410, 10662833, 11294880, 12379639, 12719981 and 1 more]; SLC24A3 [PMID 9478004, 10484410, 10662833, 11294880, 12379639, 12719981 and 1 more]; SLC25A20 [PMID 10823827, 12719981]; SLC27A2 [PMID 10479480, 12719981, 12856180, 15522816]; SLC27A3 [PMID 9878842, 12719981, 12856180, 15522816]; SLC27A4 [PMID 9878842, 12719981, 12856180, 15522816]; SLC27A5 [PMID 10479480, 12719981, 12856180, 15522816]; SLC28A2 [PMID 12719981, 12856181]; SLC28A3 [PMID 12719981, 12856181]; SLC32A1 [PMID 12719981, 12750892, 15383652].
SLC6A12 catalyses a step that follows the step catalysed by SLC34A2 [PMID 8815811, 12719981, 12750889, 12759754, 12811560]; SLC34A3 [PMID 8815811, 12719981, 12750889, 12759754, 12811560]; SLC36A1 [PMID 11390972, 11959859, 12719981]; SLC38A1 [PMID 1348489, 1376926, 7534987, 8954799, 10391915, 10747860 and 10 more]; SLC38A2 [PMID 1348489, 7534987, 8954799, 10747860, 10891391, 10930503 and 8 more]; SLC38A3 [PMID 10823827, 12719981, 12845534, 18195088]; SLC38A4 [PMID 1348489, 1376926, 7534987, 8954799, 10391915, 10747860 and 10 more]; SLC38A5 [PMID 10823827, 12719981, 12845534, 18195088]; SLC3A1 [PMID 12719981, 14770310]; SLC3A2 [PMID 1348489, 1376926, 7534987, 8954799, 10391915, 10891391 and 10 more]; SLC4A10 [PMID 7589472, 10358010, 10362779, 12719981, 14722772, 18319254]; SLC4A7 [PMID 7589472, 7945388, 9235899, 9651366, 10347222, 10358010 and 11 more]; SLC4A8 [PMID 7589472, 10358010, 10362779, 11133997, 12719981, 14722772 and 1 more]; SLC5A1 [PMID 1372904, 2490366, 7537337, 7789985, 8063771, 8559252 and 11 more]; SLC5A10 [PMID 1372904, 1415574, 7537337, 7789985, 8282810, 11133510 and 4 more]; SLC5A11 [PMID 1372904, 7537337, 7789985, 12039040, 12133831, 12719981 and 2 more]; SLC5A12 [PMID 1372904, 1415574, 7537337, 7789985, 8282810, 11133510 and 4 more]; SLC5A2 [PMID 1372904, 1415574, 7537337, 7789985, 8282810, 11133510 and 4 more]; SLC5A3 [PMID 1372904, 1415574, 2490366, 7537337, 7789985, 8063771 and 15 more]; SLC5A5 [PMID 1372904, 2490366, 7537337, 7789985, 8063771, 8559252 and 9 more]; SLC5A7 [PMID 11027560, 11068039, 12675135, 12719981]; SLC5A9 [PMID 1372904, 1415574, 7537337, 7789985, 8282810, 11133510 and 5 more]; SLC6A1 [PMID 12719981]; SLC6A11 [PMID 12719981]; SLC6A13 [PMID 12719981].
SLC6A12 catalyses a step that follows the step catalysed by SLC6A14 [PMID 1348489, 1376926, 7534987, 8954799, 10391915, 10747860 and 12 more]; SLC6A2 [PMID 12719981]; SLC6A20 [PMID 12719981, 15632147, 18195088, 18400692, 19184091, 19657969]; SLC6A3 [PMID 12719981]; SLC6A4 [PMID 12719981]; SLC6A5 [PMID 12719981]; SLC6A6 [PMID 1324004, 2206910, 8010975, 12719981, 15166008, 16956961 and 2 more]; SLC6A7 [PMID 12719981]; SLC6A8 [PMID 12719981]; SLC7A1 [PMID 1348489, 1376926, 7534987, 8954799, 10391915, 10747860 and 10 more]; SLC7A2 [PMID 1348489, 1376926, 7534987, 8954799, 10391915, 10747860 and 10 more]; SLC7A3 [PMID 1348489, 1376926, 7534987, 8954799, 10391915, 10747860 and 10 more]; SLC7A5 [PMID 12719981, 14770309, 14770310]; SLC7A6 [PMID 11546643, 12719981, 14770309, 14770310, 18195088]; SLC7A7 [PMID 11546643, 12719981, 14770310, 18195088]; SLC7A9 [PMID 12719981, 12811560]; SLC8A2 [PMID 2484986, 12406570, 12719981]; SLC9A1 [PMID 2536298, 2581505, 7631746, 7759094, 8199403, 8595899 and 4 more]; SLC9A2 [PMID 2536298, 2581505, 7631746, 7759094, 8199403, 8595899 and 4 more]; SLC9A3 [PMID 2536298, 2581505, 7631746, 7759094, 8199403, 8595899 and 4 more]; SLC9A4 [PMID 2536298, 2581505, 7631746, 7759094, 8199403, 8595899 and 4 more]; SLC9A7 [PMID 11279194, 12719981, 15522866]; SLC9A8 [PMID 11279194, 12719981, 15522866].
SLC6A12 catalyses a step that precedes the step catalysed by ATP1A1 [PMID 2430951, 2477373, 2559024, 2838329, 7589472, 7945388 and 15 more]; ATP1A2 [PMID 2430951, 2477373, 2559024, 2838329, 7589472, 7945388 and 15 more]; ATP1A3 [PMID 2430951, 2477373, 2559024, 2838329, 7589472, 7945388 and 15 more]; ATP1A4 [PMID 2430951, 2477373, 2559024, 2838329, 7589472, 7945388 and 15 more]; ATP1B1 [PMID 2430951, 2477373, 2559024, 2838329, 7589472, 7945388 and 15 more]; ATP1B2 [PMID 2430951, 2477373, 2559024, 2838329, 7589472, 7945388 and 15 more]; ATP1B3 [PMID 2430951, 2477373, 2559024, 2838329, 7589472, 7945388 and 15 more]; ATP1B4 [PMID 8833915, 9159180, 10456317, 12719981]; BHMT [PMID 8798461, 9281325, 12719981]; BHMT2 [PMID 9281325, 12719981]; CLTRN [PMID 12719981, 15632147, 18195088, 18400692, 19184091, 19657969]; RRM1 [PMID 1324004, 2206910, 12719981, 14722772, 15166008, 16956961 and 2 more]; RRM2 [PMID 1324004, 2206910, 12719981, 14722772, 15166008, 16956961 and 2 more]; RRM2B [PMID 1324004, 2206910, 12719981, 14722772, 15166008, 16956961 and 2 more]; SDHA [PMID 7646513, 10505788, 12719981]; SDHB [PMID 7646513, 10505788, 12719981]; SDHC [PMID 7646513, 10505788, 12719981]; SDHD [PMID 7646513, 10505788, 12719981]; SLC10A2 [PMID 6469982, 7592981, 8132774, 9109432, 12719981, 12851823 and 1 more]; SLC12A1 [PMID 7629105, 8640224, 10617769, 12657561, 12719981, 12739168]; SLC12A3 [PMID 8528245, 8670281, 8812482, 12719981, 12739168]; SLC13A1 [PMID 10811962, 11161786, 12719981]; SLC13A2 [PMID 8946005, 8967342, 12177002, 12445824, 12719981]; SLC13A3 [PMID 10099705, 10794676, 12719981]; SLC13A4 [PMID 10535998, 12719981, 15607730].
SLC6A12 catalyses a step that precedes the step catalysed by SLC13A5 [PMID 8946005, 8967342, 12177002, 12445824, 12719981]; SLC17A1 [PMID 8815811, 12719981, 12750889, 12759754, 12811560]; SLC17A2 [PMID 8815811, 12719981, 12750889, 12759754, 12811560]; SLC17A3 [PMID 7589472, 7945388, 8815811, 10358010, 12719981, 12750889 and 4 more]; SLC17A4 [PMID 8815811, 12719981, 12750889, 12759754, 12811560]; SLC1A1 [PMID 12719981, 14530974]; SLC1A2 [PMID 12719981, 14530974]; SLC1A4 [PMID 11824937, 12719981, 14502423, 14530974]; SLC1A5 [PMID 12719981, 14530974]; SLC1A6 [PMID 12719981, 14530974]; SLC1A7 [PMID 12719981, 14530974]; SLC20A1 [PMID 8815811, 12719981, 12750889, 12759754, 12811560]; SLC22A5 [PMID 10747860, 10891391, 10930503, 11133652, 11325958, 12719981 and 1 more]; SLC23A1 [PMID 10471399, 10556483, 10556521, 10631088, 11396616, 12719981 and 3 more]; SLC24A2 [PMID 9478004, 10484410, 10662833, 11294880, 12379639, 12719981 and 1 more]; SLC24A3 [PMID 9478004, 10484410, 10662833, 11294880, 12379639, 12719981 and 1 more]; SLC25A20 [PMID 10823827, 12719981]; SLC27A2 [PMID 10479480, 12719981, 12856180, 15522816]; SLC27A3 [PMID 9878842, 12719981, 12856180, 15522816]; SLC27A4 [PMID 9878842, 12719981, 12856180, 15522816]; SLC27A5 [PMID 10479480, 12719981, 12856180, 15522816]; SLC28A2 [PMID 12719981, 12856181]; SLC28A3 [PMID 12719981, 12856181]; SLC32A1 [PMID 12719981, 12750892, 15383652]; SLC34A2 [PMID 8815811, 12719981, 12750889, 12759754, 12811560].
SLC6A12 catalyses a step that precedes the step catalysed by SLC34A3 [PMID 8815811, 12719981, 12750889, 12759754, 12811560]; SLC36A1 [PMID 11390972, 11959859, 12719981]; SLC38A1 [PMID 1348489, 1376926, 7534987, 8954799, 10391915, 10747860 and 10 more]; SLC38A2 [PMID 1348489, 7534987, 8954799, 10747860, 10891391, 10930503 and 8 more]; SLC38A3 [PMID 10823827, 12719981, 12845534, 18195088]; SLC38A4 [PMID 1348489, 1376926, 7534987, 8954799, 10391915, 10747860 and 10 more]; SLC38A5 [PMID 10823827, 12719981, 12845534, 18195088]; SLC3A1 [PMID 12719981, 14770310]; SLC3A2 [PMID 1348489, 1376926, 7534987, 8954799, 10391915, 10891391 and 10 more]; SLC4A10 [PMID 7589472, 10358010, 10362779, 12719981, 14722772, 18319254]; SLC4A7 [PMID 7589472, 7945388, 9235899, 9651366, 10347222, 10358010 and 11 more]; SLC4A8 [PMID 7589472, 10358010, 10362779, 11133997, 12719981, 14722772 and 1 more]; SLC5A1 [PMID 1372904, 2490366, 7537337, 7789985, 8063771, 8559252 and 11 more]; SLC5A10 [PMID 1372904, 1415574, 7537337, 7789985, 8282810, 11133510 and 4 more]; SLC5A11 [PMID 1372904, 7537337, 7789985, 12039040, 12133831, 12719981 and 2 more]; SLC5A12 [PMID 1372904, 1415574, 7537337, 7789985, 8282810, 11133510 and 4 more]; SLC5A2 [PMID 1372904, 1415574, 7537337, 7789985, 8282810, 11133510 and 4 more]; SLC5A3 [PMID 1372904, 1415574, 2490366, 7537337, 7789985, 8063771 and 15 more]; SLC5A5 [PMID 1372904, 2490366, 7537337, 7789985, 8063771, 8559252 and 9 more]; SLC5A7 [PMID 11027560, 11068039, 12675135, 12719981]; SLC5A9 [PMID 1372904, 1415574, 7537337, 7789985, 8282810, 11133510 and 5 more]; SLC6A1 [PMID 12719981]; SLC6A11 [PMID 12719981]; SLC6A13 [PMID 12719981]; SLC6A14 [PMID 1348489, 1376926, 7534987, 8954799, 10391915, 10747860 and 12 more].
SLC6A12 catalyses a step that precedes the step catalysed by SLC6A2 [PMID 12719981]; SLC6A20 [PMID 12719981, 15632147, 18195088, 18400692, 19184091, 19657969]; SLC6A3 [PMID 12719981]; SLC6A4 [PMID 12719981]; SLC6A5 [PMID 12719981]; SLC6A6 [PMID 1324004, 2206910, 8010975, 12719981, 15166008, 16956961 and 2 more]; SLC6A7 [PMID 12719981]; SLC6A8 [PMID 12719981]; SLC7A1 [PMID 1348489, 1376926, 7534987, 8954799, 10391915, 10747860 and 10 more]; SLC7A2 [PMID 1348489, 1376926, 7534987, 8954799, 10391915, 10747860 and 10 more]; SLC7A3 [PMID 1348489, 1376926, 7534987, 8954799, 10391915, 10747860 and 10 more]; SLC7A5 [PMID 12719981, 14770309, 14770310]; SLC7A6 [PMID 11546643, 12719981, 14770309, 14770310, 18195088]; SLC7A7 [PMID 11546643, 12719981, 14770310, 18195088]; SLC7A9 [PMID 12719981, 12811560]; SLC8A2 [PMID 2484986, 12406570, 12719981]; SLC9A1 [PMID 2536298, 2581505, 7631746, 7759094, 8199403, 8595899 and 4 more]; SLC9A2 [PMID 2536298, 2581505, 7631746, 7759094, 8199403, 8595899 and 4 more]; SLC9A3 [PMID 2536298, 2581505, 7631746, 7759094, 8199403, 8595899 and 4 more]; SLC9A4 [PMID 2536298, 2581505, 7631746, 7759094, 8199403, 8595899 and 4 more]; SLC9A7 [PMID 7589472, 7945388, 10358010, 11279194, 11940519, 12719981 and 2 more]; SLC9A8 [PMID 7589472, 7945388, 10358010, 11279194, 12719981, 12889669 and 1 more].
SLC6A12 controls transport of the chemical 4-Aminobutanoate [PMID 12719981]; Sodium [PMID 12719981]; glycine betaine [PMID 7589472, 10358010, 12719981].